MNXR152241: Minor teichoic acid synthesis (n=30)

Reaction: 30 UDP-N-acetyl-alpha-D-galactosamine (MNXM1100890) + 30 UDP-alpha-D-glucose (MNXM1364019) + 30 H2O (WATER) = 30 UDP (MNXM1102128) + 30 UMP (MNXM1104823) + Minor teichoic acid (acetylgalactosamine glucose phosphate, n=30) (MNXM5305)
Not balanced or not checked.
Compounds:
- UDP-N-acetyl-alpha-D-galactosamine (MNXM1100890; chebi:67138), C17H25N3O17P2, charge -2, SMILES CC(=O)N[C@H]1[C@@H](OP(=O)([O-])OP(=O)([O-])OC[C@H]2O[C@@H](N3C=CC(=O)NC3=O)[C@H](O)[C@@H]2O)O[C@H](CO)[C@H](O)[C@@H]1O
- UDP-alpha-D-glucose (MNXM1364019; chebi:58885), C15H22N2O17P2, charge -2, SMILES O=C1C=CN([C@@H]2O[C@H](COP(=O)([O-])OP(=O)([O-])O[C@H]3O[C@H](CO)[C@@H](O)[C@H](O)[C@H]3O)[C@@H](O)[C@H]2O)C(=O)N1
- H2O (WATER; mnx:WATER), H2O, charge 0, SMILES [H]O[H]
- UDP (MNXM1102128; chebi:58223), C9H11N2O12P2, charge -3, SMILES O=C1C=CN([C@@H]2O[C@H](COP(=O)([O-])OP(=O)([O-])[O-])[C@@H](O)[C@H]2O)C(=O)N1
- UMP (MNXM1104823; chebi:57865), C9H11N2O9P, charge -2, SMILES O=C1C=CN([C@@H]2O[C@H](COP(=O)([O-])[O-])[C@@H](O)[C@H]2O)C(=O)N1
- Minor teichoic acid (acetylgalactosamine glucose phosphate, n=30) (MNXM5305; biggM:tcam)

The same reaction in each source database:
- BiGG TECA4S (Minor teichoic acid synthesis (n=30)): 60 H+ + 30 UDP C9H11N2O12P2 + 30 UMP C9H11N2O9P + Minor teichoic acid (acetylgalactosamine glucose phosphate, n=30) = 30 H2O H2O + 30 UDPglucose + 30 UDP-N-acetyl-D-galactosamine
- ModelSEED rxn05263 (minor teichoic acid synthesis (n=30); TECA4S): 30 H2O + 30 UDP-glucose + 30 UDP-N-acetyl-D-galactosamine = 30 UDP + 60 H+ + 30 UMP + tcam
